Curated chemical-gene interactions, Comparative Toxicogenomics Database
Organism: Mus musculus

The compound results in increased expression of protein:
- Ephx2, Nos3 (PMID 25724490)

Interactions in context:
- the compound inhibits the reaction [Dietary Fats results in increased expression of CCL2 mRNA] (PMID 25724490)
- the compound inhibits the reaction [Streptozocin results in increased secretion of CCL2 protein] (PMID 21832210)
- stannous mesoporphyrin inhibits the reaction [the compound inhibits the reaction [Streptozocin results in increased secretion of CCL2 protein]] (PMID 21832210)
- the compound inhibits the reaction [Dietary Fats results in increased expression of CD68 mRNA] (PMID 25724490)
- the compound inhibits the reaction [EPHX2 gene results in decreased susceptibility to 2-(4-(2-carboxyethyl)phenethylamino)-5'-N-ethylcarboxamidoadenosine] (PMID 23152114)
- EPHX2 gene mutant form results in decreased susceptibility to the compound (PMID 23152114)
- the compound affects the reaction [Lipopolysaccharides results in increased secretion of IL6 protein] (PMID 19896470)
- the compound inhibits the reaction [Dietary Fats results in decreased expression of NOS3 mRNA] (PMID 25724490)
- the compound inhibits the reaction [Dietary Fats results in increased expression of NOX4 protein] (PMID 25724490)
- the compound inhibits the reaction [Lipopolysaccharides results in increased expression of PTGS2 protein] (PMID 19896470)
- the compound inhibits the reaction [Dietary Fats results in increased expression of TNF mRNA] (PMID 25724490)

Effects on cell and tissue processes:
- the compound results in increased activation of protein kinase B activity, in Heart Ventricles (PMID 25724490)
- the compound inhibits the reaction [Dietary Fats results in increased gluconeogenesis], in Plasma (PMID 25724490)
- the compound inhibits the reaction [Dietary Fats results in decreased lipid homeostasis], in Plasma (PMID 25724490)
- the compound inhibits the reaction [[Dietary Fats results in decreased lipid homeostasis] which results in increased abundance of Cholesterol, LDL], in Adipose Tissue (PMID 25724490)
- the compound inhibits the reaction [[Dietary Fats results in decreased lipid homeostasis] which results in increased abundance of Cholesterol, LDL], in Plasma (PMID 25724490)
- the compound inhibits the reaction [[Dietary Fats results in decreased lipid homeostasis] which results in increased abundance of Fatty Acids, Nonesterified], in Adipose Tissue (PMID 25724490)
- the compound inhibits the reaction [[Dietary Fats results in decreased lipid homeostasis] which results in increased abundance of Fatty Acids, Nonesterified], in Plasma (PMID 25724490)
- the compound results in increased lipid homeostasis, in Plasma (PMID 25724490)
- [the compound results in increased lipid homeostasis] which results in decreased abundance of Triglycerides, in Plasma (PMID 25724490)
- the compound promotes the reaction [2-(4-(2-carboxyethyl)phenethylamino)-5'-N-ethylcarboxamidoadenosine results in increased negative regulation of vasoconstriction], in Aorta (PMID 23152114)
- the compound inhibits the reaction [Dietary Fats results in increased positive regulation of inflammatory response], in Adipose Tissue (PMID 25724490)
- [the compound co-treated with Dietary Fats] inhibits the reaction [6,7-dichloro-1H-indole-2,3-dione 3-oxime inhibits the reaction [Serotonin results in increased positive regulation of vasoconstriction]], in Coronary Vessels (PMID 25724490)
- the compound inhibits the reaction [Dietary Fats inhibits the reaction [Acetylcholine inhibits the reaction [Serotonin results in increased positive regulation of vasoconstriction]]], in Coronary Vessels (PMID 25724490)
- the compound inhibits the reaction [Dietary Fats inhibits the reaction [Nitroprusside inhibits the reaction [Serotonin results in increased positive regulation of vasoconstriction]]], in Coronary Vessels (PMID 25724490)
- the compound inhibits the reaction [Dietary Fats inhibits the reaction [NS 1619 inhibits the reaction [Serotonin results in increased positive regulation of vasoconstriction]]], in Coronary Vessels (PMID 25724490)
- [14,15-eicosa-5-enoic acid results in decreased response to xenobiotic stimulus] which results in decreased susceptibility to the compound, in Heart (PMID 19834332)
- [2-(4-morpholinyl)-8-phenyl-4H-1-benzopyran-4-one results in decreased response to xenobiotic stimulus] which results in decreased susceptibility to the compound, in Heart (PMID 19834332)
- [Wortmannin results in decreased response to xenobiotic stimulus] which results in decreased susceptibility to the compound, in Heart (PMID 19834332)

Compound: 4-(4-(3-adamantan-1-ylureido)cyclohexyloxy)benzoic acid (MeSH C524106)
